Resveratrol (part 13 of 38)
Homo sapiens, Comparative Toxicogenomics Database, MeSH D000077185

- [Coumestrol co-treated with Resveratrol] results in increased expression of GCHFR mRNA (PMID 19167446)
- 6-chloro-2,3,4,9-tetrahydro-1H-carbazole-1-carboxamide inhibits the reaction [SIRT1 protein promotes the reaction [Resveratrol results in increased expression of GCK mRNA]] (PMID 21163946)
- SIRT1 protein promotes the reaction [Resveratrol results in increased expression of GCK mRNA] (PMID 21163946)
- 2-(2-amino-3-methoxyphenyl)-4H-1-benzopyran-4-one inhibits the reaction [Resveratrol results in increased expression of GCLC mRNA] (PMID 11909699)
- [IL1A protein co-treated with TNF protein co-treated with IFNG protein co-treated with Resveratrol] results in increased expression of GCLC mRNA (PMID 27818126)
- NFE2L2 protein affects the reaction [Resveratrol results in increased expression of GCLC mRNA] (PMID 20418481)
- Resveratrol inhibits the reaction [deoxynivalenol results in decreased expression of GCLC protein] (PMID 37419272)
- Resveratrol promotes the reaction [hydroquinone results in increased expression of GCLC mRNA] (PMID 32334435)
- [Resveratrol results in increased activity of NFE2L2 protein] which results in increased expression of GCLC mRNA (PMID 20418481)
- [Coumestrol co-treated with Resveratrol] results in increased expression of GCLM mRNA (PMID 19167446)
- Resveratrol promotes the reaction [[IL1A protein co-treated with TNF protein co-treated with IFNG protein] results in increased expression of GCLM mRNA] (PMID 27818126)
- [Plant Extracts co-treated with Resveratrol] results in decreased expression of GCM2 mRNA (PMID 23557933)
- [Plant Extracts co-treated with Resveratrol] results in increased expression of GCNT2 mRNA (PMID 23557933)
- [Plant Extracts co-treated with Resveratrol] results in decreased expression of GCNT3 mRNA (PMID 23557933)
- [Plant Extracts co-treated with Resveratrol] results in decreased expression of GDA mRNA (PMID 23557933)
- [Plant Extracts co-treated with Resveratrol] results in decreased expression of GDAP1L1 mRNA (PMID 23557933)
- [Plant Extracts co-treated with Resveratrol] results in increased expression of GDAP2 mRNA (PMID 23557933)
- [Plant Extracts co-treated with Resveratrol] results in decreased expression of GDF10 mRNA (PMID 23557933)
- Dactinomycin inhibits the reaction [Resveratrol results in increased expression of GDF15 mRNA] (PMID 17257620)
- [indole-3-carbinol co-treated with Resveratrol] results in increased expression of GDF15 (PMID 15670751)
- Resveratrol promotes the reaction [[TP53 protein binds to GDF15 promoter] which results in increased expression of GDF15 mRNA] (PMID 11895857, 11895857)
- [Resveratrol results in increased expression of TP53] promotes the reaction [[TP53 protein binds to GDF15 promoter] which results in increased expression of GDF15] (PMID 11895857)
- [Resveratrol results in increased expression of TP53 protein] which results in increased expression of GDF15 protein (PMID 11895857)
- [Plant Extracts co-treated with Resveratrol] results in decreased expression of GDF2 mRNA (PMID 23557933)
- [Coumestrol co-treated with Resveratrol] results in decreased expression of GDPD3 mRNA (PMID 19167446)
- [Plant Extracts co-treated with Resveratrol] results in increased expression of GDPGP1 mRNA (PMID 23557933)
- [Plant Extracts co-treated with Resveratrol] results in increased expression of GEMIN2 mRNA (PMID 23557933)
- [Plant Extracts co-treated with Resveratrol] results in increased expression of GEMIN7 mRNA (PMID 23557933)
- [Plant Extracts co-treated with Resveratrol] results in increased expression of GEN1 mRNA (PMID 23557933)
- [Plant Extracts co-treated with Resveratrol] results in decreased expression of GFAP mRNA (PMID 23557933)
- Resveratrol promotes the reaction [Temozolomide results in increased expression of GFAP protein] (PMID 22530672)
- Temozolomide promotes the reaction [Resveratrol results in increased expression of GFAP protein] (PMID 22530672)
- [Plant Extracts co-treated with Resveratrol] results in increased expression of GFM2 mRNA (PMID 23557933)
- [Plant Extracts co-treated with Resveratrol] results in increased expression of GFOD1 mRNA (PMID 23557933)
- [Coumestrol co-treated with Resveratrol] results in increased expression of GFRA1 mRNA (PMID 19167446)
- [Plant Extracts co-treated with Resveratrol] results in decreased expression of GFRA4 mRNA (PMID 23557933)
- [Plant Extracts co-treated with Resveratrol] results in increased expression of GGA2 mRNA (PMID 23557933)
- [Coumestrol co-treated with Resveratrol] results in increased expression of GGH mRNA (PMID 19167446)
- [Plant Extracts co-treated with Resveratrol] results in decreased expression of GGN mRNA (PMID 23557933)
- [Plant Extracts co-treated with Resveratrol] results in increased expression of GGNBP2 mRNA (PMID 23557933)
- [Plant Extracts co-treated with Resveratrol] results in decreased expression of GHR mRNA (PMID 23557933)
- [Plant Extracts co-treated with Resveratrol] results in decreased expression of GHRH mRNA (PMID 23557933)
- [Plant Extracts co-treated with Resveratrol] results in decreased expression of GHRL mRNA (PMID 23557933)
- [Plant Extracts co-treated with Resveratrol] results in increased expression of GIGYF2 mRNA (PMID 23557933)
- [Coumestrol co-treated with Resveratrol] results in increased expression of GINS1 mRNA (PMID 19167446)
- [Coumestrol co-treated with Resveratrol] results in increased expression of GINS2 mRNA (PMID 19167446)
- [Coumestrol co-treated with Resveratrol] results in increased expression of GINS3 mRNA (PMID 19167446)
- [Plant Extracts co-treated with Resveratrol] results in decreased expression of GIPC1 mRNA (PMID 23557933)
- [Plant Extracts co-treated with Resveratrol] results in decreased expression of GJA1 mRNA (PMID 23557933)
- Resveratrol inhibits the reaction [Glucose results in increased degradation of GJA1 protein] (PMID 20578705)
- Resveratrol inhibits the reaction [Oxygen deficiency results in increased expression of GJA1 mRNA] (PMID 23452621)
- [Plant Extracts co-treated with Resveratrol] results in decreased expression of GJA10 mRNA (PMID 23557933)
- [Plant Extracts co-treated with Resveratrol] results in decreased expression of GJA3 mRNA (PMID 23557933)
- [Plant Extracts co-treated with Resveratrol] results in decreased expression of GJA4 mRNA (PMID 23557933)
- [Plant Extracts co-treated with Resveratrol] results in decreased expression of GJD2 mRNA (PMID 23557933)
- [Plant Extracts co-treated with Resveratrol] results in decreased expression of GJD3 mRNA (PMID 23557933)
- [Plant Extracts co-treated with Resveratrol] results in decreased expression of GJD4 mRNA (PMID 23557933)
- [Plant Extracts co-treated with Resveratrol] results in increased expression of GK mRNA (PMID 23557933)
- [Plant Extracts co-treated with Resveratrol] results in increased expression of GK5 mRNA (PMID 23557933)
- [Coumestrol co-treated with Resveratrol] results in increased expression of GLA mRNA (PMID 19167446)
- [Plant Extracts co-treated with Resveratrol] results in increased expression of GLCE mRNA (PMID 23557933)
- [Plant Extracts co-treated with Resveratrol] results in decreased expression of GLI1 mRNA (PMID 23557933)
- Resveratrol inhibits the reaction [Lipopolysaccharides results in increased expression of GLI1 protein] (PMID 25069516)
- [Plant Extracts co-treated with Resveratrol] results in decreased expression of GLI4 mRNA (PMID 23557933)
- [Plant Extracts co-treated with Resveratrol] results in increased expression of GLIPR1 mRNA (PMID 23557933)
- [Plant Extracts co-treated with Resveratrol] results in decreased expression of GLIS1 mRNA (PMID 23557933)
- [Plant Extracts co-treated with Resveratrol] results in decreased expression of GLIS2 mRNA (PMID 23557933)
- [Plant Extracts co-treated with Resveratrol] results in increased expression of GLMN mRNA (PMID 23557933)
- [Coumestrol co-treated with Resveratrol] results in decreased expression of GLMP mRNA (PMID 19167446)
- NFE2L2 protein affects the reaction [Resveratrol affects the reaction [Pyruvaldehyde affects the expression of GLO1 protein]] (PMID 22917016)
- Resveratrol affects the reaction [Pyruvaldehyde affects the expression of GLO1 protein] (PMID 22917016)
- [Lipopolysaccharides co-treated with Resveratrol] results in increased expression of GLS2 mRNA (PMID 26667767)
- [Plant Extracts co-treated with Resveratrol] results in increased expression of GLT1D1 mRNA (PMID 23557933)
- [Plant Extracts co-treated with Resveratrol] results in decreased expression of GLT6D1 mRNA (PMID 23557933)
- [Plant Extracts co-treated with Resveratrol] results in decreased expression of GLTPD2 mRNA (PMID 23557933)
- [Plant Extracts co-treated with Resveratrol] results in increased expression of GLUD1 mRNA (PMID 23557933)
- [Plant Extracts co-treated with Resveratrol] results in increased expression of GMFB mRNA (PMID 23557933)
- [Plant Extracts co-treated with Resveratrol] results in decreased expression of GMIP mRNA (PMID 23557933)
- [Coumestrol co-treated with Resveratrol] results in increased expression of GMNN mRNA (PMID 19167446)
- [Plant Extracts co-treated with Resveratrol] results in increased expression of GMNN mRNA (PMID 23557933)
- [Plant Extracts co-treated with Resveratrol] results in decreased expression of GNAI2 mRNA (PMID 23557933)
- [Plant Extracts co-treated with Resveratrol] results in increased expression of GNAI3 mRNA (PMID 23557933)
- [Plant Extracts co-treated with Resveratrol] results in increased expression of GNB4 mRNA (PMID 23557933)
- [Plant Extracts co-treated with Resveratrol] results in decreased expression of GNG4 mRNA (PMID 23557933)
- [Plant Extracts co-treated with Resveratrol] results in increased expression of GNL3L mRNA (PMID 23557933)
- [Plant Extracts co-treated with Resveratrol] results in increased expression of GNPDA1 mRNA (PMID 23557933)
- [Plant Extracts co-treated with Resveratrol] results in increased expression of GNPTAB mRNA (PMID 23557933)
- [Plant Extracts co-treated with Resveratrol] results in increased expression of GNS mRNA (PMID 23557933)
- [Plant Extracts co-treated with Resveratrol] results in increased expression of GOLGA4 mRNA (PMID 23557933)
- [Plant Extracts co-treated with Resveratrol] results in increased expression of GOLGA8A mRNA (PMID 23557933)
- [Plant Extracts co-treated with Resveratrol] results in increased expression of GOLGA8B mRNA (PMID 23557933)
- [Plant Extracts co-treated with Resveratrol] results in increased expression of GOLGA8IP mRNA (PMID 23557933)
- [Plant Extracts co-treated with Resveratrol] results in increased expression of GOLGB1 mRNA (PMID 23557933)
- [Plant Extracts co-treated with Resveratrol] results in increased expression of GOLIM4 mRNA (PMID 23557933)
- [Plant Extracts co-treated with Resveratrol] results in increased expression of GOLT1B mRNA (PMID 23557933)
- [Plant Extracts co-treated with Resveratrol] results in increased expression of GOPC mRNA (PMID 23557933)
- [Plant Extracts co-treated with Resveratrol] results in increased expression of GORAB mRNA (PMID 23557933)
- [Plant Extracts co-treated with Resveratrol] results in increased expression of GOSR2 mRNA (PMID 23557933)
- [Coumestrol co-treated with Resveratrol] results in increased expression of GPAA1 mRNA (PMID 19167446)
- [Plant Extracts co-treated with Resveratrol] results in increased expression of GPALPP1 mRNA (PMID 23557933)
- [Plant Extracts co-treated with Resveratrol] results in increased expression of GPAT3 mRNA (PMID 23557933)
- [Coumestrol co-treated with Resveratrol] results in increased expression of GPAT4 mRNA (PMID 19167446)
- [Plant Extracts co-treated with Resveratrol] results in increased expression of GPATCH1 mRNA (PMID 23557933)
- [Plant Extracts co-treated with Resveratrol] results in increased expression of GPATCH2 mRNA (PMID 23557933)
- [Plant Extracts co-treated with Resveratrol] results in decreased expression of GPATCH4 mRNA (PMID 23557933)
- [Plant Extracts co-treated with Resveratrol] results in decreased expression of GPD1 mRNA (PMID 23557933)
- [Plant Extracts co-treated with Resveratrol] results in increased expression of GPD2 mRNA (PMID 23557933)
- [Coumestrol co-treated with Resveratrol] results in decreased expression of GPER1 mRNA (PMID 19167446)
- [Plant Extracts co-treated with Resveratrol] results in decreased expression of GPIHBP1 mRNA (PMID 23557933)
- [Plant Extracts co-treated with Resveratrol] results in increased expression of GPN1 mRNA (PMID 23557933)
- [Plant Extracts co-treated with Resveratrol] results in increased expression of GPN3 mRNA (PMID 23557933)
- [Plant Extracts co-treated with Resveratrol] results in decreased expression of GPR137 mRNA (PMID 23557933)
- [Plant Extracts co-treated with Resveratrol] results in decreased expression of GPR139 mRNA (PMID 23557933)
- [Plant Extracts co-treated with Resveratrol] results in decreased expression of GPR143 mRNA (PMID 23557933)
- [Plant Extracts co-treated with Resveratrol] results in decreased expression of GPR148 mRNA (PMID 23557933)
- [Plant Extracts co-treated with Resveratrol] results in decreased expression of GPR150 mRNA (PMID 23557933)
- [Plant Extracts co-treated with Resveratrol] results in decreased expression of GPR152 mRNA (PMID 23557933)
- [Plant Extracts co-treated with Resveratrol] results in increased expression of GPR155 mRNA (PMID 23557933)
- [Plant Extracts co-treated with Resveratrol] results in decreased expression of GPR161 mRNA (PMID 23557933)
- [Plant Extracts co-treated with Resveratrol] results in decreased expression of GPR17 mRNA (PMID 23557933)
- [Plant Extracts co-treated with Resveratrol] results in decreased expression of GPR173 mRNA (PMID 23557933)
- [Plant Extracts co-treated with Resveratrol] results in decreased expression of GPR27 mRNA (PMID 23557933)
- [Plant Extracts co-treated with Resveratrol] results in decreased expression of GPR3 mRNA (PMID 23557933)
- [Plant Extracts co-treated with Resveratrol] results in decreased expression of GPR31 mRNA (PMID 23557933)
- [Plant Extracts co-treated with Resveratrol] results in decreased expression of GPR37L1 mRNA (PMID 23557933)
- [Plant Extracts co-treated with Resveratrol] results in decreased expression of GPR78 mRNA (PMID 23557933)
- [Plant Extracts co-treated with Resveratrol] results in decreased expression of GPR83 mRNA (PMID 23557933)
- [Plant Extracts co-treated with Resveratrol] results in decreased expression of GPR88 mRNA (PMID 23557933)
- [Coumestrol co-treated with Resveratrol] results in decreased expression of GPRC5A mRNA (PMID 19167446)
- [Plant Extracts co-treated with Resveratrol] results in decreased expression of GPRC5A mRNA (PMID 23557933)
- [Plant Extracts co-treated with Resveratrol] results in decreased expression of GPRIN1 mRNA (PMID 23557933)
- [Plant Extracts co-treated with Resveratrol] results in decreased expression of GPSM1 mRNA (PMID 23557933)
- [Coumestrol co-treated with Resveratrol] results in increased expression of GPSM2 mRNA (PMID 19167446)
- [Plant Extracts co-treated with Resveratrol] results in decreased expression of GPSM3 mRNA (PMID 23557933)
- [Plant Extracts co-treated with Resveratrol] results in decreased expression of GPT mRNA (PMID 23557933)
- [Plant Extracts co-treated with Resveratrol] results in decreased expression of GPX2 mRNA (PMID 23557933)
- Resveratrol inhibits the reaction [deoxynivalenol results in decreased expression of GPX4 protein] (PMID 37419272)
- Resveratrol inhibits the reaction [Glucose results in decreased expression of GPX4 protein] (PMID 39719253)
- SIRT1 protein promotes the reaction [Resveratrol inhibits the reaction [Glucose results in decreased expression of GPX4 protein]] (PMID 39719253)
- [Coumestrol co-treated with Resveratrol] results in increased expression of GPX8 mRNA (PMID 19167446)
- [Coumestrol co-treated with Resveratrol] results in decreased expression of GRAMD1A mRNA (PMID 19167446)
- [Plant Extracts co-treated with Resveratrol] results in decreased expression of GRAMD1A mRNA (PMID 23557933)
- Resveratrol promotes the reaction [[ITGAV protein binds to ITGB3 protein] which affects the localization of GRB2 protein] (PMID 21467134)
- [Coumestrol co-treated with Resveratrol] results in increased expression of GREB1 mRNA (PMID 19167446)
- Fulvestrant inhibits the reaction [Resveratrol results in increased expression of GREB1 mRNA] (PMID 20846786)
- Resveratrol promotes the reaction [NCOA3 protein binds to GREB1 enhancer] (PMID 20846786)
- [Coumestrol co-treated with Resveratrol] results in decreased expression of GRHL3 mRNA (PMID 19167446)
- [Plant Extracts co-treated with Resveratrol] results in decreased expression of GRHL3 mRNA (PMID 23557933)
- [Plant Extracts co-treated with Resveratrol] results in decreased expression of GRIN2B mRNA (PMID 23557933)
- [Plant Extracts co-treated with Resveratrol] results in decreased expression of GRIN2C mRNA (PMID 23557933)
- [Plant Extracts co-treated with Resveratrol] results in decreased expression of GRIN2D mRNA (PMID 23557933)
- [Plant Extracts co-treated with Resveratrol] results in increased expression of GRIPAP1 mRNA (PMID 23557933)
- [Plant Extracts co-treated with Resveratrol] results in decreased expression of GRK1 mRNA (PMID 23557933)
- [Plant Extracts co-treated with Resveratrol] results in increased expression of GRK3 mRNA (PMID 23557933)
- [Plant Extracts co-treated with Resveratrol] results in increased expression of GRK5 mRNA (PMID 23557933)
- [Plant Extracts co-treated with Resveratrol] results in decreased expression of GRM3 mRNA (PMID 23557933)
- [Plant Extracts co-treated with Resveratrol] results in decreased expression of GRM4 mRNA (PMID 23557933)
- [Plant Extracts co-treated with Resveratrol] results in decreased expression of GRM7 mRNA (PMID 23557933)
- [Plant Extracts co-treated with Resveratrol] results in decreased expression of GRM8 mRNA (PMID 23557933)
- [Coumestrol co-treated with Resveratrol] results in decreased expression of GRN mRNA (PMID 19167446)
- [Plant Extracts co-treated with Resveratrol] results in decreased expression of GRP mRNA (PMID 23557933)
- [Plant Extracts co-treated with Resveratrol] results in increased expression of GSAP mRNA (PMID 23557933)
- [Plant Extracts co-treated with Resveratrol] results in decreased expression of GSC mRNA (PMID 23557933)
- [Plant Extracts co-treated with Resveratrol] results in decreased expression of GSC2 mRNA (PMID 23557933)
- [Plant Extracts co-treated with Resveratrol] results in decreased expression of GSG1 mRNA (PMID 23557933)
- 2-(4-morpholinyl)-8-phenyl-4H-1-benzopyran-4-one inhibits the reaction [Resveratrol results in increased phosphorylation of GSK3A protein] (PMID 14750165)
- Resveratrol results in decreased phosphorylation of and results in increased activity of GSK3A protein (PMID 17486135)
- 2-(2-amino-3-methoxyphenyl)-4H-1-benzopyran-4-one inhibits the reaction [Resveratrol results in increased phosphorylation of and results in increased activity of GSK3B protein] (PMID 20696143)
- 2-(2-amino-3-methoxyphenyl)-4H-1-benzopyran-4-one promotes the reaction [Resveratrol results in decreased phosphorylation of and results in decreased activity of GSK3B protein] (PMID 20696143)
- 2-(4-morpholinyl)-8-phenyl-4H-1-benzopyran-4-one inhibits the reaction [Resveratrol results in increased phosphorylation of and results in increased activity of GSK3B protein] (PMID 20696143)
- 2-(4-morpholinyl)-8-phenyl-4H-1-benzopyran-4-one inhibits the reaction [Resveratrol results in increased phosphorylation of GSK3B protein] (PMID 14750165)
- 2-(4-morpholinyl)-8-phenyl-4H-1-benzopyran-4-one promotes the reaction [Resveratrol results in decreased phosphorylation of and results in decreased activity of GSK3B protein] (PMID 20696143)
- dorsomorphin inhibits the reaction [Resveratrol results in decreased activity of GSK3B protein] (PMID 19620254)
- dorsomorphin inhibits the reaction [Resveratrol results in increased phosphorylation of GSK3B protein] (PMID 19620254)
- Okadaic Acid inhibits the reaction [Resveratrol results in decreased phosphorylation of GSK3B protein] (PMID 23292070)
- Resveratrol inhibits the reaction [Excitatory Amino Acid Agonists affects the phosphorylation of GSK3B protein] (PMID 24675465)
- Resveratrol inhibits the reaction [GSK3B protein binds to SIRT1 protein] (PMID 23292070)
- Resveratrol inhibits the reaction [MFGE8 protein results in decreased expression of GSK3B protein modified form] (PMID 21505870)
- Resveratrol results in decreased phosphorylation of and results in decreased activity of GSK3B protein (PMID 20696143)
- [Resveratrol results in decreased phosphorylation of GSK3B protein] which results in decreased expression of HSF1 mRNA (PMID 20090934)
- [Resveratrol results in decreased phosphorylation of GSK3B protein] which results in decreased expression of HSPA1A protein (PMID 20090934)
- [Resveratrol results in increased activity of GSK3B protein] which results in decreased expression of HSF1 mRNA (PMID 20090934)
- Resveratrol results in increased phosphorylation of and results in increased activity of GSK3B protein (PMID 20696143)
- [Plant Extracts co-treated with Resveratrol] results in decreased expression of GSN-AS1 mRNA (PMID 23557933)
- [Plant Extracts co-treated with Resveratrol] results in increased expression of GSR mRNA (PMID 23557933)
- [Plant Extracts co-treated with Resveratrol] results in increased expression of GSS mRNA (PMID 23557933)
- Resveratrol inhibits the reaction [deoxynivalenol results in decreased expression of GSS protein] (PMID 37419272)
- Resveratrol promotes the reaction [deoxynivalenol results in increased expression of GSS protein] (PMID 37419272)
- Resveratrol inhibits the reaction [lead nitrate results in decreased expression of GSTA1 mRNA] (PMID 31682781)
- [Resveratrol co-treated with Plant Extracts] results in increased expression of GSTP1 mRNA (PMID 21289251)
- [Resveratrol co-treated with Polyphenols] results in increased expression of GSTP1 mRNA (PMID 21289251)
- [Resveratrol co-treated with xanthohumol] results in increased expression of GSTP1 mRNA (PMID 32070777)
- [Plant Extracts co-treated with Resveratrol] results in decreased expression of GSX1 mRNA (PMID 23557933)
- [Plant Extracts co-treated with Resveratrol] results in increased expression of GTF2A1 mRNA (PMID 23557933)
- [Plant Extracts co-treated with Resveratrol] results in increased expression of GTF2E2 mRNA (PMID 23557933)
- [Plant Extracts co-treated with Resveratrol] results in increased expression of GTF2IRD2 mRNA (PMID 23557933)
- [Plant Extracts co-treated with Resveratrol] results in increased expression of GTF2IRD2B mRNA (PMID 23557933)
- [Plant Extracts co-treated with Resveratrol] results in increased expression of GTF3C3 mRNA (PMID 23557933)
- [Plant Extracts co-treated with Resveratrol] results in increased expression of GTPBP4 mRNA (PMID 23557933)
- [Coumestrol co-treated with Resveratrol] results in increased expression of GTSE1 mRNA (PMID 19167446)
- [Plant Extracts co-treated with Resveratrol] results in decreased expression of GUCA2A mRNA (PMID 23557933)
- [Plant Extracts co-treated with Resveratrol] results in decreased expression of GUCY1A2 mRNA (PMID 23557933)
- [Plant Extracts co-treated with Resveratrol] results in increased expression of GUF1 mRNA (PMID 23557933)
- [Plant Extracts co-treated with Resveratrol] results in increased expression of GUSBP4 mRNA (PMID 23557933)
- [Plant Extracts co-treated with Resveratrol] results in increased expression of GXYLT1 mRNA (PMID 23557933)
- 3-(3-chloro-4-hydroxyphenylamino)-4-(4-nitrophenyl)-1H-pyrrole-2,5-dione inhibits the reaction [Resveratrol results in increased phosphorylation of GYS1 protein] (PMID 23292070)
- TSC2 mutant form inhibits the reaction [Resveratrol results in increased phosphorylation of GYS1 protein] (PMID 23292070)
- [Plant Extracts co-treated with Resveratrol] results in decreased expression of H1-10 mRNA (PMID 23557933)
- [Plant Extracts co-treated with Resveratrol] results in decreased expression of H1-8 mRNA (PMID 23557933)
- [Plant Extracts co-treated with Resveratrol] results in decreased expression of H1-9P mRNA (PMID 23557933)
- [Coumestrol co-treated with Resveratrol] results in decreased expression of H2AC6 mRNA (PMID 19167446)
- 4-(4-fluorophenyl)-2-(4-hydroxyphenyl)-5-(4-pyridyl)imidazole inhibits the reaction [Resveratrol results in increased phosphorylation of H2AX protein] (PMID 25619392)
- Caffeine inhibits the reaction [Resveratrol results in increased phosphorylation of H2AX protein] (PMID 15975956)
- [Coumestrol co-treated with Resveratrol] results in increased expression of H2AX mRNA (PMID 19167446)
- Erlotinib Hydrochloride promotes the reaction [Resveratrol results in increased expression of H2AX protein modified form] (PMID 25895606)
- H2AX protein results in increased susceptibility to Resveratrol (PMID 25619392)
- manganese(III)-tetrakis(4-benzoic acid)porphyrin inhibits the reaction [Resveratrol promotes the reaction [Panobinostat results in increased expression of H2AX protein]] (PMID 22923501)
- pyrazolanthrone inhibits the reaction [Resveratrol results in increased phosphorylation of H2AX protein] (PMID 25619392)
- [Resveratrol co-treated with pterostilbene] results in decreased expression of H2AX protein modified form (PMID 26459286)
- Resveratrol promotes the reaction [Erlotinib Hydrochloride results in increased expression of H2AX protein modified form] (PMID 25895606)
- Resveratrol promotes the reaction [Panobinostat results in increased expression of H2AX protein] (PMID 22923501)
- Resveratrol promotes the reaction [Vorinostat results in increased expression of H2AX protein] (PMID 22923501)
- [Temozolomide co-treated with Resveratrol] results in increased phosphorylation of H2AX protein (PMID 23522185)
- [Coumestrol co-treated with Resveratrol] results in increased expression of H2AZ1 mRNA (PMID 19167446)
- [Plant Extracts co-treated with Resveratrol] results in increased expression of H2AZ1 mRNA (PMID 23557933)
- [Plant Extracts co-treated with Resveratrol] results in decreased expression of H2BC15 mRNA (PMID 23557933)
- [Plant Extracts co-treated with Resveratrol] results in decreased expression of H2BC17 mRNA (PMID 23557933)
- [Coumestrol co-treated with Resveratrol] results in decreased expression of H2BC5 mRNA (PMID 19167446)
- [Plant Extracts co-treated with Resveratrol] results in decreased expression of H2BC5 mRNA (PMID 23557933)
- [Coumestrol co-treated with Resveratrol] results in decreased expression of H2BC8 mRNA (PMID 19167446)
- [Plant Extracts co-treated with Resveratrol] results in decreased expression of H2BW1 mRNA (PMID 23557933)
- [Plant Extracts co-treated with Resveratrol] results in increased expression of H3-3B mRNA (PMID 23557933)
- [Coumestrol co-treated with Resveratrol] results in decreased expression of H3C10 mRNA (PMID 19167446)
- [Coumestrol co-treated with Resveratrol] results in decreased expression of H3C4 mRNA (PMID 19167446)
- [Plant Extracts co-treated with Resveratrol] results in increased expression of HACD3 mRNA (PMID 23557933)
- [Plant Extracts co-treated with Resveratrol] results in increased expression of HACE1 mRNA (PMID 23557933)
- [Plant Extracts co-treated with Resveratrol] results in increased expression of HACL1 mRNA (PMID 23557933)
- [Coumestrol co-treated with Resveratrol] results in increased expression of HACL2 mRNA (PMID 19167446)
- [Coumestrol co-treated with Resveratrol] results in increased expression of HADH mRNA (PMID 19167446)
- [Plant Extracts co-treated with Resveratrol] results in decreased expression of HAGHL mRNA (PMID 23557933)
- [Plant Extracts co-treated with Resveratrol] results in decreased expression of HAPLN2 mRNA (PMID 23557933)
- [Plant Extracts co-treated with Resveratrol] results in decreased expression of HAPLN4 mRNA (PMID 23557933)
- [Plant Extracts co-treated with Resveratrol] results in increased expression of HARS2 mRNA (PMID 23557933)
- [Coumestrol co-treated with Resveratrol] results in increased expression of HASPIN mRNA (PMID 19167446)
- [Coumestrol co-treated with Resveratrol] results in increased expression of HAUS1 mRNA (PMID 19167446)
- [Plant Extracts co-treated with Resveratrol] results in decreased expression of HAUS2 mRNA (PMID 23557933)
- [Plant Extracts co-treated with Resveratrol] results in increased expression of HAUS2 mRNA (PMID 23557933)
- [Plant Extracts co-treated with Resveratrol] results in increased expression of HAUS6 mRNA (PMID 23557933)
- [Coumestrol co-treated with Resveratrol] results in increased expression of HAUS8 mRNA (PMID 19167446)
- [Plant Extracts co-treated with Resveratrol] results in increased expression of HAUS8 mRNA (PMID 23557933)
- [Plant Extracts co-treated with Resveratrol] results in decreased expression of HBQ1 mRNA (PMID 23557933)
- [Plant Extracts co-treated with Resveratrol] results in increased expression of HBS1L mRNA (PMID 23557933)
- [Plant Extracts co-treated with Resveratrol] results in increased expression of HCCS mRNA (PMID 23557933)
- [Plant Extracts co-treated with Resveratrol] results in decreased expression of HCFC1R1 mRNA (PMID 23557933)
- [Plant Extracts co-treated with Resveratrol] results in increased expression of HCFC2 mRNA (PMID 23557933)
- [Plant Extracts co-treated with Resveratrol] results in increased expression of HCLS1 mRNA (PMID 23557933)
- [Plant Extracts co-treated with Resveratrol] results in decreased expression of HCRTR1 mRNA (PMID 23557933)
- HDAC1 protein promotes the reaction [Resveratrol results in decreased expression of ZBTB7A mRNA] (PMID 25875864)
- Resveratrol inhibits the reaction [SP1 protein binds to HDAC1 protein] (PMID 25875864)
- Resveratrol promotes the reaction [HDAC1 protein binds to SP1 protein] (PMID 25875864)
- Resveratrol promotes the reaction [HDAC1 protein binds to ZBTB7A promoter] (PMID 25875864)
- [Resveratrol results in decreased expression of MTA1 protein] inhibits the reaction [MTA1 protein binds to HDAC1 protein] (PMID 19810103)
